A drug

Properties:
- Component: Codeine phosphate, Acetaminophen

Efficacy:
- Analgesic

The drug described above: Acetaminophen and codeine phosphate
KEGG drug D02146
Also called: Tylenol w/codeine (TN)

Products:
- ACETAMINOPHEN AND CODEINE (Amneal Pharmaceuticals LLC), ACETAMINOPHEN AND CODEINE (Asclemed USA), ACETAMINOPHEN AND CODEINE (Bryant Ranch Prepack), ACETAMINOPHEN AND CODEINE (Direct_Rx), ACETAMINOPHEN AND CODEINE (Direct_Rx), ACETAMINOPHEN AND CODEINE (Proficient Rx LP), ACETAMINOPHEN AND CODEINE (RedPharm Drug), ACETAMINOPHEN AND CODEINE PHOSPHATE (A-S Medication Solutions), ACETAMINOPHEN AND CODEINE PHOSPHATE (A-S Medication Solutions), ACETAMINOPHEN AND CODEINE PHOSPHATE (A-S Medication Solutions), ACETAMINOPHEN AND CODEINE PHOSPHATE (Advanced Rx of Tennessee), ACETAMINOPHEN AND CODEINE PHOSPHATE (Advanced Rx of Tennessee), ACETAMINOPHEN AND CODEINE PHOSPHATE (Aphena Pharma Solutions - Tennessee), ACETAMINOPHEN AND CODEINE PHOSPHATE (Asclemed USA), ACETAMINOPHEN AND CODEINE PHOSPHATE (Aurolife Pharma), ACETAMINOPHEN AND CODEINE PHOSPHATE (Bryant Ranch Prepack), ACETAMINOPHEN AND CODEINE PHOSPHATE (Bryant Ranch Prepack), ACETAMINOPHEN AND CODEINE PHOSPHATE (Bryant Ranch Prepack), ACETAMINOPHEN AND CODEINE PHOSPHATE (Bryant Ranch Prepack), ACETAMINOPHEN AND CODEINE PHOSPHATE (Bryant Ranch Prepack), ACETAMINOPHEN AND CODEINE PHOSPHATE (Bryant Ranch Prepack), ACETAMINOPHEN AND CODEINE PHOSPHATE (Bryant Ranch Prepack), ACETAMINOPHEN AND CODEINE PHOSPHATE (Bryant Ranch Prepack), ACETAMINOPHEN AND CODEINE PHOSPHATE (Bryant Ranch Prepack), ACETAMINOPHEN AND CODEINE PHOSPHATE (Bryant Ranch Prepack), ACETAMINOPHEN AND CODEINE PHOSPHATE (Bryant Ranch Prepack), ACETAMINOPHEN AND CODEINE PHOSPHATE (Bryant Ranch Prepack), ACETAMINOPHEN AND CODEINE PHOSPHATE (Clinical Solutions Wholesale), ACETAMINOPHEN AND CODEINE PHOSPHATE (Clinical Solutions Wholesale), ACETAMINOPHEN AND CODEINE PHOSPHATE (Direct_Rx), ACETAMINOPHEN AND CODEINE PHOSPHATE (Elite Laboratories), ACETAMINOPHEN AND CODEINE PHOSPHATE (Eywa Pharma), ACETAMINOPHEN AND CODEINE PHOSPHATE (Genus Lifesciences), ACETAMINOPHEN AND CODEINE PHOSPHATE (NuCare Pharmaceuticals), ACETAMINOPHEN AND CODEINE PHOSPHATE (NuCare Pharmaceuticals), ACETAMINOPHEN AND CODEINE PHOSPHATE (NuCare Pharmaceuticals), ACETAMINOPHEN AND CODEINE PHOSPHATE (NuCare Pharmaceuticals), ACETAMINOPHEN AND CODEINE PHOSPHATE (NuCare Pharmaceuticals), ACETAMINOPHEN AND CODEINE PHOSPHATE (NuCare Pharmaceuticals), ACETAMINOPHEN AND CODEINE PHOSPHATE (NuCare Pharmaceuticals), ACETAMINOPHEN AND CODEINE PHOSPHATE (NuCare Pharmaceuticals), ACETAMINOPHEN AND CODEINE PHOSPHATE (NuCare Pharmaceuticals), ACETAMINOPHEN AND CODEINE PHOSPHATE (PAI Holdings), ACETAMINOPHEN AND CODEINE PHOSPHATE (Preferred Pharmaceuticals), ACETAMINOPHEN AND CODEINE PHOSPHATE (Preferred Pharmaceuticals), ACETAMINOPHEN AND CODEINE PHOSPHATE (Preferred Pharmaceuticals), ACETAMINOPHEN AND CODEINE PHOSPHATE (Preferred Pharmaceuticals), ACETAMINOPHEN AND CODEINE PHOSPHATE (Proficient Rx LP), ACETAMINOPHEN AND CODEINE PHOSPHATE (Proficient Rx LP), ACETAMINOPHEN AND CODEINE PHOSPHATE (Proficient Rx LP), ACETAMINOPHEN AND CODEINE PHOSPHATE (Proficient Rx LP), ACETAMINOPHEN AND CODEINE PHOSPHATE (Quality Care Products), ACETAMINOPHEN AND CODEINE PHOSPHATE (REMEDYREPACK), ACETAMINOPHEN AND CODEINE PHOSPHATE (REMEDYREPACK), ACETAMINOPHEN AND CODEINE PHOSPHATE (REMEDYREPACK), ACETAMINOPHEN AND CODEINE PHOSPHATE (REMEDYREPACK), ACETAMINOPHEN AND CODEINE PHOSPHATE (Redpharm Drug), ACETAMINOPHEN AND CODEINE PHOSPHATE (ST. MARY'S MEDICAL PARK PHARMACY), ACETAMINOPHEN AND CODEINE PHOSPHATE (SpecGx LLC), ACETAMINOPHEN AND CODEINE PHOSPHATE (St. Mary's Medical Park Pharmacy), ACETAMINOPHEN AND CODEINE PHOSPHATE (Strides Pharma Science Limited), ACETAMINOPHEN AND CODEINE PHOSPHATE (Unit Dose Solutions)

Classification:
- Anatomical Therapeutic Chemical (ATC) classification > N NERVOUS SYSTEM > N02 ANALGESICS > N02A OPIOIDS > N02AJ Opioids in combination with non-opioid analgesics > N02AJ06 Codeine and paracetamol
- USP drug classification > Analgesics > Analgesics Combinations/ Other > Acetaminophen/ Codeine Phosphate

Comment:
- ATC code: N02AJ06
- Product: D02146<US>

Cross-references:
- PubChem: 7849207
